Lipopolysaccharide biosynthesis in Escherichia coli

Class: Bacterial outer membrane biogenesis

Member: 3-deoxy-manno-octulosonate cytidylyltransferase, gene kpsU, UniProt P42215, EC 2.7.7.38
  3-deoxy-alpha-D-manno-oct-2-ulosonate + CTP = CMP-3-deoxy-beta-D-manno-octulosonate + diphosphate [RHEA:23448]
  Location: Cytoplasm
  Function: Activates KDO (a required 8-carbon sugar) for incorporation into bacterial lipopolysaccharide in Gram-negative bacteria.
Member: 3-deoxy-manno-octulosonate cytidylyltransferase, gene kpsU, UniProt P42216, EC 2.7.7.38
  3-deoxy-alpha-D-manno-oct-2-ulosonate + CTP = CMP-3-deoxy-beta-D-manno-octulosonate + diphosphate [RHEA:23448]
  Location: Cytoplasm
Member: UDP-glucose 6-dehydrogenase, gene ugd, UniProt O33952, EC 1.1.1.22
  UDP-alpha-D-glucose + 2 NAD(+) + H2O = UDP-alpha-D-glucuronate + 2 NADH + 3 H(+) [RHEA:23596]
Member: dTDP-4-amino-4,6-dideoxy-D-glucose transaminase, gene vioA, UniProt Q9XCW4, EC 2.6.1.33
  dTDP-4-amino-4,6-dideoxy-D-glucose + 2-oxoglutarate = dTDP-4-dehydro-6-deoxy-alpha-D-glucose + L-glutamate [RHEA:19085] PMID:17905981
  Cofactors: pyridoxal 5'-phosphate
  Evidence for the pathway: experimental (PMID:17905981)
Member: dTDP-4-amino-4,6-dideoxy-D-glucose acyltransferase, gene vioB, UniProt Q9XCW3, EC 2.3.1.209
  dTDP-4-amino-4,6-dideoxy-alpha-D-glucose + acetyl-CoA = dTDP-4-acetamido-4,6-dideoxy-alpha-D-glucose + CoA + H(+) [RHEA:34531] PMID:17905981
  Evidence for the pathway: experimental (PMID:17905981)
Member: UDP-Glc:alpha-D-GlcNAc-diphosphoundecaprenol beta-1,3-glucosyltransferase WfaP, gene wfaP, UniProt Q077R2, EC 2.4.1.305
  N-acetyl-alpha-D-glucosaminyl-di-trans,octa-cis-undecaprenyl diphosphate + UDP-alpha-D-glucose = beta-D-Glc-(1->3)-alpha-D-GlcNAc-di-trans,octa-cis-undecaprenyl diphosphate + UDP + H(+) [RHEA:36755] PMID:18487334
  Cofactors: Mn(2+), Mg(2+)
  Location: Cell inner membrane; Peripheral membrane protein; Cytoplasmic side
  Evidence for the pathway: experimental (PMID:18487334)
Member: UDP-Glc:alpha-D-GlcNAc-diphosphoundecaprenol beta-1,3-glucosyltransferase WfgD, gene wfgD, UniProt B5L3F2, EC 2.4.1.305
  N-acetyl-alpha-D-glucosaminyl-di-trans,octa-cis-undecaprenyl diphosphate + UDP-alpha-D-glucose = beta-D-Glc-(1->3)-alpha-D-GlcNAc-di-trans,octa-cis-undecaprenyl diphosphate + UDP + H(+) [RHEA:36755] PMID:18487334
  Cofactors: Mn(2+), Mg(2+)
  Location: Cell inner membrane; Peripheral membrane protein; Cytoplasmic side
  Function: Catalyzes the addition of Glc, the second sugar moiety of the O152-antigen repeating unit, to GlcNAc-pyrophosphate-undecaprenol.
  Evidence for the pathway: experimental (PMID:18487334)
Member: Chain length determinant protein, gene wzzB, UniProt P35272
  Location: Cell inner membrane; Multi-pass membrane protein
  Function: Confers a modal distribution of chain length on the O-antigen component of lipopolysaccharide (LPS). Gives rise to a reduced number of short chain molecules and increases in numbers of longer molecules, with a modal value of 13 (in strain O111/M92) and of 17 (in strain K12).
Member: Chain length determinant protein, gene wzzB, UniProt O33953
  Location: Cell inner membrane; Multi-pass membrane protein
  Function: Confers a modal distribution of chain length on the O-antigen component of lipopolysaccharide (LPS). Gives rise to a reduced number of short chain molecules and increases in numbers of longer molecules, with a modal value of 13 (in strain O111/M92) and of 17 (in strain K12).
